MNXR101349: Malate:sulfate antiport, mitochondrial

Reaction: (S)-malate (MNXM1107192) [side 1] + sulfate (MNXM58) [side 2] = (S)-malate (MNXM1107192) [side 2] + sulfate (MNXM58) [side 1]
Mass and charge balanced. Transport between compartments.

The same reaction in each source database:
- BiGG MALSO4tm (Malate:sulfate antiport, mitochondrial): Sulfate [cytosol] + L-Malate [mitochondrion] = L-Malate [cytosol] + Sulfate [mitochondrion]
- Rhea 71615: (S)-malate(in) + sulfate(out) = (S)-malate(out) + sulfate(in)
- VMH MALSO4tm: L-malate [cytosol] + sulfate [mitochondrion] => L-malate [mitochondrion] + sulfate [cytosol]
